A drug

[Properties]
Component: Taurolidine, Heparin sodium

[Efficacy]
Antibacterial

The drug described above: Taurolidine and heparin
KEGG drug D12737
Also called: Defencath (TN)

[Classification]
New drug approvals in the USA [br08319.html] > New molecular entities and new therapeutic biological products

[Comment]
Reduce the incidence of catheter-related bloodstream infections
Product: D12737<US>

[Cross-references]
PubChem: 497621150
